MNXR171622: reaction in the MetaNetX namespace

Reaction: (E)-4-coumaroyl-CoA (MNXM1363816) + myricetin 3-O-[beta-D-glucosyl-(1->2)-alpha-L-rhamnoside] (MNXM747712) = H(+) (MNXM1) + CoA (MNXM727276) + myricetin 3-O-[(6-O-(E)-4-coumaroyl-beta-D-glucosyl)-(1->2)-alpha-L-rhamnoside] (MNXM747717)
Mass and charge balanced.

The same reaction in each source database:
- Rhea 61192: myricetin 3-O-[beta-D-glucosyl-(1->2)-alpha-L-rhamnoside] + (E)-4-coumaroyl-CoA = myricetin 3-O-[(6-O-(E)-4-coumaroyl-beta-D-glucosyl)-(1->2)-alpha-L-rhamnoside] + CoA + H(+)
